MNXR168536: reaction in the MetaNetX namespace

Reaction: N-(acetyl)-sphing-4-enine + a 1,2-diacyl-sn-glycero-3-phosphoethanolamine = a 1-acyl-sn-glycero-3-phosphoethanolamine + 1-O-acyl-N-(acetyl)-sphing-4-enine
Not balanced or not checked.
Compounds:
- N-(acetyl)-sphing-4-enine (MNXM1107513; chebi:46979), C20H39NO3, charge 0, SMILES CCCCCCCCCCCCC/C=C/[C@@H](O)[C@H](CO)NC(C)=O
- a 1,2-diacyl-sn-glycero-3-phosphoethanolamine (MNXM1108118; chebi:64612), C7H12NO8P*2, charge 0, SMILES [*]C(=O)OC[C@H](COP(=O)([O-])OCC[NH3+])OC([*])=O
- a 1-acyl-sn-glycero-3-phosphoethanolamine (MNXM1107784; chebi:64381), C6H13NO7P*, charge 0, SMILES [*]C(=O)OC[C@@H](O)COP(=O)([O-])OCC[NH3+]
- 1-O-acyl-N-(acetyl)-sphing-4-enine (MNXM150100; chebi:84483), C21H38NO4*, charge 0, SMILES [*]C(=O)OC[C@H](NC(C)=O)[C@H](O)/C=C/CCCCCCCCCCCCC

The same reaction in each source database:
- Rhea 44532: N-(acetyl)-sphing-4-enine + a 1,2-diacyl-sn-glycero-3-phosphoethanolamine = 1-O-acyl-N-(acetyl)-sphing-4-enine + a 1-acyl-sn-glycero-3-phosphoethanolamine
